# FICD
Organism: Homo sapiens

Complexes listed under this subunit:
- FICD x2 [PDB; PDB:4u0s, PDB:4u0u, PDB:6i7g, PDB:4u0z, PDB:4u07, PDB:4u04]